Relations of Homo sapiens RPS6KB1 in PhosphoSitePlus, through Pathway Commons

RPS6KB1 changes the state of RPS6 [PMID 9528986, 10092671, 10373522, 10748124, 10912999, 11513750 and 250 more].
RPS6KB1 controls phosphorylation of BACH2 [PMID 17018862, 36448459]; CAD [PMID 1359877, 14991569, 16964243, 17081983, 18452278, 18669648 and 60 more]; CCT2 [PMID 18212344, 19332537, 20068231, 20166139, 20736484, 21406692 and 6 more]; CDK1 [PMID 1400350, 15788687, 18691976, 19369195, 20097925, 22067460 and 8 more]; DEPTOR [PMID 19446321, 22017875, 22017876, 22017877, 35216969]; EEF2K [PMID 11500364, 12171600, 14709557, 15024086, 15809305, 16858730 and 10 more]; EGLN1 [PMID 19276368, 20068231, 20363803, 21712546, 21983960, 22115753 and 21 more]; EIF4B [PMID 15071500, 15314020, 16083285, 16286006, 16674116, 16763566 and 36 more]; EPRS1 [PMID 19413330, 19647514, 21220307, 23071094, 27595231, 28178239 and 2 more]; ESR1 [PMID 7838153, 9337862, 9528769, 10949034, 11108261, 11139588 and 40 more]; FMR1 [PMID 12446764, 16922515, 17376973, 22080836, 23312004, 23749302 and 6 more]; GLI1 [PMID 22439934]; GSK3B [PMID 7980435, 8985174, 9722592, 10716737, 11035810, 11254732 and 341 more]; H2BC3 [PMID 8985174, 20647423, 23749302, 23882029, 24719451, 25814448 and 2 more]; IRS1 [PMID 9312143, 11287630, 12006582, 12409308, 12765939, 14556646 and 79 more]; KHSRP [PMID 35240233]; LTC4S [PMID 27365393]; MAPT [PMID 7706316, 8858002, 8999860, 9108484, 9614189, 9735171 and 109 more]; MRE11 [PMID 18212344, 28967905]; MSH6 [PMID 18691976, 20071362, 21406692, 21712546, 21983960, 22115753 and 8 more]; MTOR [PMID 10567225, 10910062, 11940578, 12036952, 12759354, 12807916 and 136 more]; MXD1 [PMID 18451027, 19526459]; NCBP1 [PMID 10973943, 18452278, 18669648, 19276368, 19651622, 19690332 and 30 more]; NDRG2 [PMID 15461589, 18077418, 18510355, 18669648, 19413330, 19651622 and 31 more]; PDCD4 [PMID 12482958, 16357133, 16964243, 17053147, 17081983, 17287340 and 47 more].
RPS6KB1 controls phosphorylation of PIP5K1C [PMID 26149501, 27780861]; POLDIP3 [PMID 15341740, 16984396, 23186163, 23749302, 23911959, 24003220 and 1 more]; RICTOR [PMID 19720745, 19935711, 19995915, 20501647, 20736484, 20832730 and 11 more]; RPS6 [PMID 9528986, 10092671, 10373522, 10748124, 10912999, 11513750 and 250 more]; SMN1 [PMID 34161763]; SMN2 [PMID 34161763]; SRPK2 [PMID 16964243, 18669648, 18691976, 19413330, 19651622, 19690332 and 25 more]; TARBP2 [PMID 20097925, 23312004, 23749302, 24719451, 27251275, 27407113]; TP63 [PMID 18769144]; TRIB2 [PMID 24089522]; URI1 [PMID 17936702, 18669648, 19276368, 20071362, 20363803, 20736484 and 19 more]; ZBTB33 [PMID 35851744].
RPS6KB1 has its phosphorylation controlled by CDK1 [PMID 7489717, 7545671, 9218810, 9271440, 9722592, 11145615 and 95 more]; CDK5 [PMID 23528009, 24652283, 30612880]; MAPK1 [PMID 7489717, 7545671, 9218810, 9271440, 9722592, 11145615 and 95 more]; MTOR [PMID 1496022, 1614535, 7489717, 7528328, 7545671, 7760801 and 318 more]; NEK6 [PMID 7489717, 7545671, 9218810, 9271440, 9722592, 10601311 and 279 more]; PDPK1 [PMID 7489717, 7545671, 9218810, 9271440, 9427642, 9445476 and 297 more]; PIK3CA [PMID 7489717, 7528328, 7545671, 9218810, 9271440, 9427642 and 287 more]; TBK1 [PMID 7489717, 7545671, 9218810, 9271440, 9722592, 11145615 and 92 more].
RPS6KB1 has its state changed by MTOR [PMID 1496022, 1614535, 7489717, 7528328, 7545671, 7760801 and 326 more]; PDPK1 [PMID 7489717, 7545671, 8653792, 9218810, 9271440, 9427642 and 302 more]; PIK3CA [PMID 7489717, 7528328, 7545671, 9218810, 9271440, 9427642 and 288 more].